Regulon: PaaR regulon
Species: Streptomyces coelicolor A3(2)
Database: RegPrecise 3
Biological process: Phenylacetic acid degradation
Effector: Phenylacetyl-CoA
Regulator family: TetR
Regulator locus tag: SCO3833
Regulog: PaaR - Streptomycetaceae
Regulator type: Transcription factor
Regulation mode: repressor
Size: 13 genes in 5 operons
Method: comparative genomics reconstruction; positions are relative to the first gene's start codon

Regulated operons:
- paaH-paaR. Site: AGTAACCGAACGATCGGTCGGG at -74 (score 5.8). Genes: paaH (SCO3834): 3-hydroxybutyryl-CoA dehydrogenase (EC 1.1.1.157); paaR (SCO3833): Transcriptional regulator of phenylacetic acid degradation, TetR family.
- paaI-paaK. Sites: CCCAACCGACCATTCGTTCGGT at -152 (score 5.5); GCTAACCGAATGGTCGGTCGGG at -29 (score 5.6). Genes: paaI (SCO7470): Phenylacetic acid degradation protein PaaI, thioesterase; paaK (SCO7469): Phenylacetate-coenzyme A ligase (EC 6.2.1.30).
- paaA-paaB-paaC-paaD-paaE. Sites: CCCGACCGACCATTCGGTTAGC at -157 (score 5.6); ACCGAACGAATGGTCGGTTGGG at -34 (score 5.5). Genes: paaA (SCO7471): Phenylacetate-CoA oxygenase, PaaA subunit; paaB (SCO7472): Phenylacetate-CoA oxygenase, PaaB subunit; paaC (SCO7473): Phenylacetate-CoA oxygenase, PaaC subunit; paaD (SCO7474): Phenylacetate-CoA oxygenase, PaaD subunit; paaE (SCO7475): Phenylacetate-CoA oxygenase, PaaE subunit.
- paaZ. Site: CCCGACCGATCGTTCGGTTACT at -106 (score 5.8). Genes: paaZ (SCO3835): Aldehyde dehydrogenase (EC 1.2.1.3), PaaZ.
- bkdA-bkdB-bkdC. Site: GACGACCGAACAATCGGTAGGT at -78 (score 5.6). Genes: bkdA (SCO3831): Branched-chain alpha-keto acid dehydrogenase, E1 component, alpha subunit (EC 1.2.4.4); bkdB (SCO3830): Branched-chain alpha-keto acid dehydrogenase, E1 component, beta subunit (EC 1.2.4.4); bkdC (SCO3829): Dihydrolipoamide acyltransferase component of branched-chain alpha-keto acid dehydrogenase complex (EC 2.3.1.168).
